EC 1.14.15.10: (+)-camphor 6-endo-hydroxylase

Reaction catalysed:
- 2 reduced [2Fe-2S]-[putidaredoxin] + (1R,4R)-camphor + O2 + 2 H(+) = (+)-6-endo-hydroxycamphor + 2 oxidized [2Fe-2S]-[putidaredoxin] + H2O
Other names: P450camr
Comments:
- A cytochrome P450 monooxygenase from the bacterium Rhodococcus sp. NCIMB 9784.
Class: Oxidoreductases (EC 1.-.-.-) > Acting on paired donors, with incorporation or reduction of molecular oxygen. The oxygen incorporated need not be derived from O2 (EC 1.14.-.-) > With reduced iron-sulfur protein as one donor, and incorporation of one atom of oxygen (EC 1.14.15.-)
Rhea reactions: 2 reduced [2Fe-2S]-[putidaredoxin] + (1R,4R)-camphor + O2 + 2 H(+) = (+)-6-endo-hydroxycamphor + 2 oxidized [2Fe-2S]-[putidaredoxin] + H2O (RHEA:33047)
